# glucose-1-phosphate cytidylyltransferase
EC 2.7.7.33
Class: Transferases > Transferring phosphorus-containing groups > Nucleotidyltransferases
Systematic name: CTP:alpha-D-glucose-1-phosphate cytidylyltransferase
Also called: CDP glucose pyrophosphorylase; cytidine diphosphoglucose pyrophosphorylase; cytidine diphosphate glucose pyrophosphorylase; cytidine diphosphate-D-glucose pyrophosphorylase; CTP:D-glucose-1-phosphate cytidylyltransferase

[Reaction]
* CTP + alpha-D-glucose 1-phosphate = diphosphate + CDP-glucose

[Reactions in KEGG]
* CTP + D-Glucose 1-phosphate <=> Diphosphate + CDP-glucose (R00956)

[Substrates]
* CTP; alpha-D-glucose 1-phosphate

[Products]
* diphosphate; CDP-glucose

[Pathways]
* Starch and sucrose metabolism (map00500)
* Amino sugar and nucleotide sugar metabolism (map00520)
* O-Antigen nucleotide sugar biosynthesis (map00541)
* Metabolic pathways (map01100)

[Orthologs]
* glucose-1-phosphate cytidylyltransferase (rfbF, K00978)

[History]
* EC 2.7.7.33 created 1972

[References]
* MAYER RM and GINSBURG V. PURIFICATION AND PROPERTIES OF CYTIDINE DIPHOSPHATE D-GLUCOSE PYROPHOSPHORYLASE FROM SALMONELLA PARATYPHI A. J Biol Chem 240:1900-4 (1965) PMID:14299608
